Possible Homo sapiens genes, matched automatically to the figure's text: GDNF, GFRA1, CREB1, RET, SRC, SEC31A, CTTN, CLDN4, CTNNA1
Possible Mus musculus genes, matched automatically to the figure's text: Gdnf, Gfra1, Creb1, Ret, Src, Sec31a, Cttn, Cldn4, Ctnna1

Caption: Guided by the human BNB transcriptome and in vitro pHEndEC membrane proteome, this figure illustrates a restrictive GDNF-mediated BNB forming pathway downstream of GFRα1-RET-MAPK signaling, including specialized junctional complex protein transport for further study. +P indicates a phosphorylation and P indicates an activated phosphorylated protein.
Paper: Biology of the Human Blood-Nerve Barrier in Health and Disease. Eroboghene E. Ubogu. Exp Neurol. ;328:113272-113272. PMC7145763, F5
Pathway figure: Human BNB junction complex formation: The GDNF-CREB1-SRC-CTTN/CTNNA1/CLDN4-SEC31A hypothesis
